Curated chemical-gene interactions, Comparative Toxicogenomics Database
Organism: Homo sapiens

Effects on cell and tissue processes:
- [the compound binds to n-decyl alcohol binds to 2,3-dihydroxybenzoic acid] which results in increased aerobic respiration, in Mammary Glands, Human, Cell Line, Tumor (PMID 27554043)
- [the compound binds to n-decyl alcohol binds to 2,5-dihydroxybenzoic acid] which results in increased aerobic respiration, in Mammary Glands, Human, Cell Line, Tumor (PMID 27554043)
- [the compound binds to n-decyl alcohol binds to Gallic Acid] which results in increased aerobic respiration, in Mammary Glands, Human, Cell Line, Tumor (PMID 27554043)
- [the compound binds to n-decyl alcohol binds to protocatechuic acid] which results in increased aerobic respiration, in Mammary Glands, Human, Cell Line, Tumor (PMID 27554043)
- [the compound binds to n-decyl alcohol binds to Salicylic Acid] which results in increased aerobic respiration, in Mammary Glands, Human, Cell Line, Tumor (PMID 27554043)
- [the compound binds to n-decyl alcohol binds to 2,5-dihydroxybenzoic acid] which results in increased positive regulation of apoptotic process, in Mammary Glands, Human, Cell Line, Tumor (PMID 27554043)
- [the compound binds to n-decyl alcohol binds to protocatechuic acid] which results in increased positive regulation of apoptotic process, in Mammary Glands, Human, Cell Line, Tumor (PMID 27554043)
- dorsomorphin promotes the reaction [[the compound binds to n-decyl alcohol binds to 2,5-dihydroxybenzoic acid] which results in decreased positive regulation of ATP biosynthetic process], in Mammary Glands, Human, Cell Line, Tumor (PMID 27554043)
- dorsomorphin promotes the reaction [[the compound binds to n-decyl alcohol binds to protocatechuic acid] which results in decreased positive regulation of ATP biosynthetic process], in Mammary Glands, Human, Cell Line, Tumor (PMID 27554043)
- P(1),P(5)-di(adenosine-5'-)pentaphosphate promotes the reaction [[the compound binds to n-decyl alcohol binds to 2,5-dihydroxybenzoic acid] which results in decreased positive regulation of ATP biosynthetic process], in Mammary Glands, Human, Cell Line, Tumor (PMID 27554043)
- P(1),P(5)-di(adenosine-5'-)pentaphosphate promotes the reaction [[the compound binds to n-decyl alcohol binds to protocatechuic acid] which results in decreased positive regulation of ATP biosynthetic process], in Mammary Glands, Human, Cell Line, Tumor (PMID 27554043)
- [the compound binds to n-decyl alcohol binds to 2,3-dihydroxybenzoic acid] which results in decreased positive regulation of ATP biosynthetic process, in Mammary Glands, Human, Cell Line, Tumor (PMID 27554043)
- [the compound binds to n-decyl alcohol binds to 2,5-dihydroxybenzoic acid] which results in decreased positive regulation of ATP biosynthetic process, in Mammary Glands, Human, Cell Line, Tumor (PMID 27554043)
- [the compound binds to n-decyl alcohol binds to Gallic Acid] which results in decreased positive regulation of ATP biosynthetic process, in Mammary Glands, Human, Cell Line, Tumor (PMID 27554043)
- [the compound binds to n-decyl alcohol binds to protocatechuic acid] which results in decreased positive regulation of ATP biosynthetic process, in Mammary Glands, Human, Cell Line, Tumor (PMID 27554043)
- [the compound binds to n-decyl alcohol binds to Salicylic Acid] which results in decreased positive regulation of ATP biosynthetic process, in Mammary Glands, Human, Cell Line, Tumor (PMID 27554043)
- [the compound binds to n-decyl alcohol binds to 2,3-dihydroxybenzoic acid] which results in increased positive regulation of cell death, in Mammary Glands, Human, Cell Line, Tumor (PMID 27554043)
- [the compound binds to n-decyl alcohol binds to Gallic Acid] which results in increased positive regulation of cell death, in Mammary Glands, Human, Cell Line, Tumor (PMID 27554043)
- [the compound binds to n-decyl alcohol binds to Salicylic Acid] which results in increased positive regulation of cell death, in Mammary Glands, Human, Cell Line, Tumor (PMID 27554043)
- [the compound binds to n-decyl alcohol binds to 2,5-dihydroxybenzoic acid] which results in decreased positive regulation of cell migration, in Mammary Glands, Human, Cell Line, Tumor (PMID 27554043)
- [the compound binds to n-decyl alcohol binds to protocatechuic acid] which results in decreased positive regulation of cell migration, in Mammary Glands, Human, Cell Line, Tumor (PMID 27554043)
- [the compound binds to n-decyl alcohol binds to 2,3-dihydroxybenzoic acid] which results in decreased positive regulation of mitochondrial membrane potential, in Mammary Glands, Human, Cell Line, Tumor (PMID 27554043)
- [the compound binds to n-decyl alcohol binds to 2,5-dihydroxybenzoic acid] which results in decreased positive regulation of mitochondrial membrane potential, in Mammary Glands, Human, Cell Line, Tumor (PMID 27554043)
- [the compound binds to n-decyl alcohol binds to Gallic Acid] which results in decreased positive regulation of mitochondrial membrane potential, in Mammary Glands, Human, Cell Line, Tumor (PMID 27554043)
- [the compound binds to n-decyl alcohol binds to protocatechuic acid] which results in decreased positive regulation of mitochondrial membrane potential, in Mammary Glands, Human, Cell Line, Tumor (PMID 27554043)
- [the compound binds to n-decyl alcohol binds to Salicylic Acid] which results in decreased positive regulation of mitochondrial membrane potential, in Mammary Glands, Human, Cell Line, Tumor (PMID 27554043)
- [the compound binds to n-decyl alcohol binds to 2,3-dihydroxybenzoic acid] which results in increased positive regulation of reactive oxygen species biosynthetic process, in Mammary Glands, Human, Cell Line, Tumor (PMID 27554043)
- [the compound binds to n-decyl alcohol binds to 2,5-dihydroxybenzoic acid] which results in increased positive regulation of reactive oxygen species biosynthetic process, in Mammary Glands, Human, Cell Line, Tumor (PMID 27554043)
- [the compound binds to n-decyl alcohol binds to Gallic Acid] which results in increased positive regulation of reactive oxygen species biosynthetic process, in Mammary Glands, Human, Cell Line, Tumor (PMID 27554043)
- [the compound binds to n-decyl alcohol binds to protocatechuic acid] which results in increased positive regulation of reactive oxygen species biosynthetic process, in Mammary Glands, Human, Cell Line, Tumor (PMID 27554043)
- [the compound binds to n-decyl alcohol binds to Salicylic Acid] which results in increased positive regulation of reactive oxygen species biosynthetic process, in Mammary Glands, Human, Cell Line, Tumor (PMID 27554043)

Compound: triphenylphosphine (MeSH C061896)
